CRY2 (cryptochrome 2 (photolyase-like))
Signalling relations curated in SPIKE. Organism: Homo sapiens.

- Upstream: BMAL1 activates (+) CRY2 by transcription regulation [Yang 2008, PMID 19106159]
- Upstream: FBXL17 inhibits (-) CRY2 by ubiquitination [Kang 2010, PMID 20304803] [Busino 2007, PMID 17463251]
- Upstream: SCF-FBXL3 inhibits (-) CRY2 by ubiquitination [Kang 2010, PMID 20304803] [Busino 2007, PMID 17463251]
- Interacts with: TIMELESS (IP) [PMID 15798197]